Organism: Homo sapiens
Type: enzyme
EC: 2.3.1.29
Location: Mitochondrion
General function: Involved in glycine C-acetyltransferase activity
Domains: Aminotran_1_2 (PF00155)

## Reactions
reaction R00371 (experimental data)

## Pathways
3-Phosphoglycerate dehydrogenase deficiency (SMP00721); Dihydropyrimidine Dehydrogenase Deficiency (DHPD) (SMP00179); Dimethylglycine Dehydrogenase Deficiency (SMP00484); Dimethylglycine Dehydrogenase Deficiency (SMP00242); Glycine, serine and threonine metabolism (map00260); Glycine, serine and threonine metabolism (map00260); Hyperglycinemia, non-ketotic (SMP00485); L-threonine degradation via oxydo-reductase pathway; Non Ketotic Hyperglycinemia (SMP00223); Sarcosinemia (SMP00244)

## Associated metabolites
Glycine (PMID 17146529); L-2-Amino-3-oxobutanoic acid; Pyridoxal 5'-phosphate; Acetyl-CoA; Coenzyme A

## Gene Ontology
Biological process: biosynthetic process; cellular amino acid metabolic process; L-threonine catabolic process to glycine
Cellular component: mitochondrion; nucleus
Function: catalytic activity; transferase activity; cofactor binding; transferase activity, transferring nitrogenous groups; pyridoxal phosphate binding; transferase activity, transferring acyl groups other than amino-acyl groups; c-acetyltransferase activity; glycine c-acetyltransferase activity; transferase activity, transferring acyl groups; acetyltransferase activity; binding; acyltransferase activity
Molecular function: glycine C-acetyltransferase activity; pyridoxal phosphate binding
Process: metabolic process; biosynthetic process

## References
PMID 15489334, PMID 10591208, PMID 10712613

Protein: 2-amino-3-ketobutyrate coenzyme A ligase, mitochondrial (gene GCAT, UniProt O75600, HMDBP00049, locus 22q13.1); also called AKB ligase, Aminoacetone synthase, Glycine acetyltransferase